Organism: Arabidopsis thaliana
EC: 4.2.1.128, 5.4.99.41

Function
Multifunctional enzyme that converts oxidosqualene to lupeol and 3,20-dihydroxylupane. Minor production of beta-amyrin, germanicol, taraxasterol and psi-taraxasterol.

Reactions catalysed
(S)-2,3-Epoxysqualene + Water => Lupan-3β,20-diol

Enzyme or complex: Lupan-3beta,20-diol synthase (Lupeol synthase 1, LUP1, UniProt Q9C5M3)